Pathway: glycolysis
Organism: Campylobacter lari (strain RM2100 / D67 / ATCC BAA-1060)

Class: Carbohydrate degradation

Sub-pathway: pyruvate from D-glyceraldehyde 3-phosphate
Step 2 of 5: Phosphoglycerate kinase, gene pgk (Cla_0416), UniProt B9KFD9, EC 2.7.2.3
  (2R)-3-phosphoglycerate + ATP = (2R)-3-phospho-glyceroyl phosphate + ADP [RHEA:14801]
  Location: Cytoplasm
  Evidence for the pathway: by sequence model
Step 4 of 5: Enolase, gene eno (Cla_0152), UniProt B9KEN0, EC 4.2.1.11
  (2R)-2-phosphoglycerate = phosphoenolpyruvate + H2O [RHEA:10164]
  Cofactors: Mg(2+)
  Location: Cytoplasm. Secreted. Cell surface
  Function: Catalyzes the reversible conversion of 2-phosphoglycerate (2-PG) into phosphoenolpyruvate (PEP). It is essential for the degradation of carbohydrates via glycolysis.
  Evidence for the pathway: by sequence model
